Pathway figure: Metformin Affects the Transcriptomic Profile of Chicken Ovarian Cancer Cells
Paper: Metformin Affects the Transcriptomic Profile of Chicken Ovarian Cancer Cells. Lalitha Gopalan, et al. Genes (Basel). 2022 Jan;13(1):30. PMC8774788, F5
Text mining of the figure suggests these Homo sapiens genes: GCN1, AICDA, TNFSF10, ANGPT2, FABP6, FOS, RSAD2, NFKB1, TK1, HGF, STAT3, NR4A2, MADCAM1, MMP7, NDRG1
Text mining of the figure suggests these Mus musculus genes: Gcn1, Aicda, Tnfsf10, Angpt2, Fabp6, Fos, Rsad2, Nfkb1, Tk1, Hgf, Stat3, Nr4a2, Madcam1, Mmp7, Ndrg1

Caption: Effect of metformin on epithelial–mesenchymal transition predicted by IPA. Up-stream analysis in IPA predicts the activation/inhibition of various transcription factors. (a,b) Transcription factors involved in EMT, NFKB, and STAT3 are predicted to be inhibited due to the downregulation of MMP7 and AICDA. (c) Canonical WNT signaling pathway involved in EMT was overlaid with dataset molecules that lead to a predicted inhibition of EMT acting downregulation of SNAIl-2 (SLUG). The key for the shape, color, direction, and molecule types in the above pathways is provided in .
